# Protein YhjJ (yhjJ, b3527, UniProt P37648)

Organism: Escherichia coli K-12 MG1655
General function: metallopeptidase activity

## Gene Ontology
Function: metal ion binding; metallopeptidase activity; periplasmic space